EC 2.4.1.13: sucrose synthase (BRENDA) (part 8 of 11)

Source tissue (continued):
- seed (immature); Triticum aestivum [Anand 1986]
- seed (in endosperm, not in the embryo, immunohistochemic analysis); Gossypium hirsutum [Ruan 2008]
- seed (ripening); Oryza sativa [Nomura 1973]
- seed coat; Pisum sativum [Dejardin 1997]
- seedling; Vigna radiata var. radiata, Zea mays, Vigna radiata, Arabidopsis thaliana, Oryza sativa [Delmer 1972, Echt 1985, Nakai 1997, Siddique 2009, Nguyen 2016, Santaniello 2014, Fan 2019]
- seedling (cotyledon, epicotyl and root of etiolated seedling); Pisum sativum [Sung 1977]
- seedling (high expression); Oryza sativa [Fan 2019]
- shoot; Leleba oldhami, Oryza sativa, Arabidopsis thaliana [Yang 1977, Hirose 2008, Nguyen 2016, Fan 2019]
- shoot (SUS1 is predominant in etiolated shoots); Zea mays [Duncan 2006]
- shoot (high expression); Oryza sativa [Fan 2019]
- shoot (sucrose synthase activity is increased in shoot tips of the transgenic apple plants with decreased sorbitol synthesis compared with the untransformed control); Malus domestica [Zhou 2006]
- shoot apex; Actinidia deliciosa [Chen 2017]
- sieve cell; Arabidopsis thaliana [Yao 2020]
- silique (at 3 d and 10 d after flowering, SUS protein localized to the silique wall, seed coat, funiculus, and endosperm. By 13 d after flowering, SUS protein is detected in the embryo and aleurone layer, but is absent from the seed coat and funiculus. Within the silique wall, SUS localizes specifically to the companion cells, indicating that SUS activity may be required to provide energy for phloem transport activities in the silique wall); Arabidopsis thaliana [Fallahi 2008]
- spikelet; Oryza sativa [Berahim 2019]
- spikelet (isoform SUS3); Oryza sativa [Fan 2019]
- stem; Vigna radiata, Cucumis melo, Arabidopsis thaliana, Cucumis sativus, Oryza sativa [Konishi 2004, Wen 2010, Almagro 2012, Wang 2014, Fan 2019]
- stem (CaSUS1 expression is barely detectable in young flower buds and leaves. Transcripts of this isoform are observed in old flower buds and roots, and accumulates to a high level in stems); Coffea arabica [Geromel 2006]
- stem (CaSUS2 mRNA levels is moderate in stems); Coffea arabica [Geromel 2006]
- stem (elevated expression of isoform Sus4 in the higher, less mature portions of stem); Solanum lycopersicum [Goren 2011]
- stem (high expression); Oryza sativa [Fan 2019]
- stem (isoform SUS3 expression is not significantly altered throughout the internodes); Solanum lycopersicum [Goren 2011]
- stem (isozyme SUS5); Arabidopsis thaliana [Cabello 2014]
- stoma; Arabidopsis thaliana [Yao 2020]
- taproot; Beta vulgaris [Fugate 2019]
- tuber; Solanum tuberosum, Gladiolus sp., Helianthus tuberosus [Murata 1972, Hawker 1976, Wolosiuk 1974, Baroja-Fernandez 2003, Bologa 2003, Baroja-Fernandez 2009, Li 2013]
- xylem (activity of sucrose synthase and the content of starch in the xylem and phloem of the two birch varieties, 40-year-old trees, and 8-year-old trees of Betula carelica, overview); Betula pendula [Galibina 2015]
- xylem (high expression enzyme level); Populus simonii x Populus nigra [Wei 2015]

Post-translational modification:
- phosphoprotein (11 phosphorylation sites. The enzyme is largely dephosphorylated in fruits fed EDTA or staurosporine, compared to fruits fed water or sucrose); Solanum lycopersicum [Anguenot 2006]
- phosphoprotein (S170 phosphorylation promotes the formation of high molecular mass forms, ubiquitin/sucrose-synthase conjugates than can be targeted for 26S-proteasome-dependent degradation); Zea mays [Hardin 2004]
- phosphoprotein (SUS is phosphorylated at Ser15 and Ser170 in deetiolation); Zea mays [Qiu 2007]
- phosphoprotein (analysis by bidimensional electrophoresis indicates that Sus exists as two isoforms, one of which is phosphorylated and more abundant in the cytoplasm and cell wall and the other of which is not phosphorylated and is specific to the plasma membrane); Nicotiana tabacum [Persia 2008]
- phosphoprotein (calcium-dependent protein kinase-mediated phosphorylation of recombinant SUS1 at the Ser15 site is a negative regulator of its association with actin); Zea mays [Duncan 2007]
- phosphoprotein (nodule SuSy1 is hyperphosphorylated at Ser11); Medicago truncatula [Wienkoop 2008]
- phosphoprotein (phosphorylated at Ser11 by the Ca2+-dependent protein kinase CDPK2); Ricinus communis [Fedosejevs 2018]
- phosphoprotein (phosphorylated at a C-terminal threonine residue only in midvein); Zea mays [Duncan 2006]
- phosphoprotein (phosphorylated at a C-terminal threonine residue only in midvein. SUS-SH1 is phosphorylated in vivo at the Ser10 site in kernels); Zea mays [Duncan 2006]
- phosphoprotein (the enzyme is phosphorylated at Ser11); Solanum tuberosum [Sauerzapfe 2008]

Variants:
- N-terminal truncation, phosphorylations still occurs, but weakly; Glycine max [Zhang 1999]
- activity and specific activity of sucrose synthase in podwalls are significantly higher in genetically modified temperature-tolerant lines 5012, 5014 and 5039 compared to wild-type ICCV 96029 and 96030, overview; Cicer arietinum [Kaur 2009]
- antisense suppression of Cucumis sativus sucrose synthase 3 reduces hypoxic stress tolerance. Compared with the wild-type cucumbers, the transgenic lines with antisense expression of CsSUS3 are more sensitive to flooding. After 6 days of flooding, the enzyme activity, soluble sugar and UDP-glucose content and the ratio of ATP/ADP in the roots of transgenic plants are significantly lower than that in wild-type plants. The transgenic lines grow more slowly with more yellow necrosis in the leaves, phenotype overview; Cucumis sativus [Wang 2014]
- construction of trangenic antisense construct expressing plants, that display up to 10fold reduced SucS1 levels in roots anf reduced arbuscular mycorrhiza. Mycorrhizal MtSucS1-reduced lines exhibit an overall stunted aboveground growth under phosphorus limitation. The transgenic plants show, apart from a reduced plant height, shoot weight, and leaf development, a delayed flowering, resulting in a lower seed yield. In addition, the root-to-shoot and root weight ratios increase significantly. Major reversion of arbuscular mycorrhiza-associated transcription, exhibiting a significant repression of well-known plant arbuscular mycorrhiza marker and mycosymbiont genes, together indicating a diminished AM fungus colonization of MtSucS1-antisense lines, phenotype, overview; Medicago truncatula [Baier 2010]
- construction of transgenic enzyme overexpressing plants and of transgenic antisense plants. ADPG diphosphorylase and UDPG diphosphorylase activities in tubers from overexpressing plants are significantly higher than in control tubers, whereas ADPG diphosphorylase activities in tubers of one SuSy line are significantly lower than in control tubers; Solanum tuberosum [Baroja-Fernandez 2009]
- gene SUS2 does not display an altered pattern of expression as a consequence of the lack of SUS1; Arabidopsis thaliana [Santaniello 2014]
- gene SUS3 does not display an altered pattern of expression as a consequence of the lack of SUS1. Impact of SUS mutations on ethanol production and ATP/ADP ratio under low-oxygen conditions, overview; Arabidopsis thaliana [Santaniello 2014]
- gene sus5 does not display an altered pattern of expression as a consequence of the lack of SUS1. Impact of SUS mutations on ethanol production and ATP/ADP ratio under low-oxygen conditions, overview; Arabidopsis thaliana [Santaniello 2014]
- gene sus6 does not display an altered pattern of expression as a consequence of the lack of SUS1. Impact of SUS mutations on ethanol production and ATP/ADP ratio under low-oxygen conditions, overview; Arabidopsis thaliana [Santaniello 2014]
- generation and analysis of isozyme mutant lines; Arabidopsis thaliana [Cabello 2014]
- generation of a sus1 mutant and a sus1/sus4 double mutant. None of the other five genes display an altered pattern of expression as a consequence of the lack of SUS1. Impact of SUS mutations on ethanol production and ATP/ADP ratio under low-oxygen conditions, overview; Arabidopsis thaliana [Santaniello 2014]
- generation of a sus4 mutant and a sus1/sus4 double mutant. Gene sus4 does not display an altered pattern of expression as a consequence of the lack of SUS1. Impact of SUS mutations on ethanol production and ATP/ADP ratio under low-oxygen conditions, overview; Arabidopsis thaliana [Santaniello 2014]
- manipulation of sugar levels in transgenic plants by overexpressing sucrose synthase; Arabidopsis thaliana [Nguyen 2016]
- overexpression of the Gossypium hirsutum SuSy gene under control of two promoters in hybrid poplar Populus alba x grandidentata leads to significantly increased SuSy enzyme activity in developing xylem and to increased secondary cell wall cellulose content; Populus alba x Populus grandidentata [Coleman 2009]
- recombinant ectopic expression of the enzyme from Solanum tuberosum in Zea mays seed endosperm leads to transgenic developing seeds that exhibit a significant increase in SuSy activity. The transgenic seeds accumulate 10-15% more starch at the mature stage and contain a higher amylose/amylopectin balance than wild-type maize seeds, while no significant changes are detected in the transgenic seeds in the content of soluble sugars, and in activities of starch metabolism-related enzymes when compared with wild-type seeds, phenotype, overview. Enhancement of the enzyme activity does not affect the redox status of AGP; Zea mays [Li 2013]
- root restriction treatment increases the enzyme expression, while it reduces cytochrome pathway, and alternative pathway respirations with reduced ATP content. The ratio of invertase/sucrose synthase activity is increased in the restricted roots together with a decrease in glucose content and an increase in fructose content; Solanum lycopersicum [Shi 2008]
- silencing of Sus expression in the endosperm by RNAi disrupts its cellularisation process and inhibits early seed development; Gossypium hirsutum [Ruan 2008]
- A642N (site-directed mutagenesis, the mutant shows unaltered Km for UDP compared to the wild-type enzyme); Acidithiobacillus caldus [Diricks 2015]
- E678D (site-directed mutagenesis, almost inactive mutant); Oryza sativa [Huang 2016]
- E678Q (site-directed mutagenesis, almost inactive mutant, the mutant shows impaired D-fructose binding); Oryza sativa [Huang 2016]
- E686D (site-directed mutagenesis, the mutant enzyme retains 34.9% of sucrose cleavage and 37.9% of sucrose synthesis activity, respectively); Oryza sativa [Huang 2016]
- E686Q (site-directed mutagenesis, inactive mutant, the mutant shows impaired D-fructose binding); Oryza sativa [Huang 2016]
- F680S (site-directed mutagenesis, inactive mutant, the mutant shows impaired D-fructose binding); Oryza sativa [Huang 2016]
- F680Y (site-directed mutagenesis, the mutant enzyme retains 61.0% of sucrose cleavage and all of sucrose synthesis activity, respectively); Oryza sativa [Huang 2016]
- K639R (the mutant exhibits a strongly decreased Km value for UDP compared to the wild type enzyme); Acidithiobacillus caldus [Diricks 2017]
- L636Q/A642N (site-directed mutagenesis, the mutant shows unaltered Km for UDP compared to the wild-type enzyme); Acidithiobacillus caldus [Diricks 2015]
- L636Q/A642N (the mutant exhibits a strongly decreased Km value for UDP compared to the wild type enzyme); Acidithiobacillus caldus [Diricks 2017]
- L636Q/K639R/V641R/A642N (the mutant exhibits a strongly decreased Km value for UDP compared to the wild type enzyme); Acidithiobacillus caldus [Diricks 2017]
- L636Q/L637M/K639R/T640V/V641R/A642N (the mutant exhibits a strongly decreased Km value for UDP and increased Km for ADP as compared to the wild type enzyme); Acidithiobacillus caldus [Diricks 2017]
- L636Q/V641R/A642N (site-directed mutagenesis, the mutant shows unaltered Km for UDP compared to the wild-type enzyme); Acidithiobacillus caldus [Diricks 2015]
- L637M (the mutant exhibits a strongly decreased Km value for UDP compared to the wild type enzyme); Acidithiobacillus caldus [Diricks 2017]
- L637M/K639R/T640V (the mutant exhibits a strongly decreased Km value for UDP compared to the wild type enzyme); Acidithiobacillus caldus [Diricks 2017]
- L637M/T640V (the double mutant shows a 60fold reduced KM value for UDP and substantially improved UDP-glucose recycling. The mutant is roughly 8times more active than the wild type enzyme); Acidithiobacillus caldus [Gutmann 2017]
- L637M/T640V (the mutant exhibits a strongly decreased Km value for UDP compared to the wild type enzyme); Acidithiobacillus caldus [Diricks 2017]
- S11A (phosphorylation still occurs, but weakly); Glycine max [Zhang 1999]
- S11A (site-directed mutagenesis, the mutant enzyme shows an altered monosacchride accceptor substrate specificity compared to the wild-type enzyme when expressed in Saccharomyces cerevisiae); Solanum tuberosum [Sauerzapfe 2008]
- S11C (phosphorylation still occurs, but weakly); Glycine max [Zhang 1999]
- S11D (phosphorylation still occurs, but weakly); Glycine max [Zhang 1999]
- S11D (site-directed mutagenesis, the mutant enzyme shows an altered monosacchride accceptor substrate specificity compared to the wild-type enzyme when expressed in Escherichia coli); Solanum tuberosum [Sauerzapfe 2008]
- S31D (mutation in predicted N-terminal phosphorylation site, significantly stimulates the activity); Micractinium conductrix [Chen 2023]
- S31E (about 150% of wild-type activity); Micractinium conductrix [Chen 2023]
- S7D (about 70% of wild-type activity); Micractinium conductrix [Chen 2023]
- S7E (about 80% of wild-type activity); Micractinium conductrix [Chen 2023]
- SUS1-DELTA9 (the kcat/Km of the mutant toward sucrose isdecreased by 28.4% compared to that of wild type isoform SUS1, while the kcat/Km of the mutant toward UDP is increased by 1.6% compared to that of SUS1); Glycyrrhiza uralensis [Zhang 2019]
- SUS2-DELTA9 (the kcat/Km of the mutant toward UDP is increased by 3.8fold compared to that of wild type isoform SUS2, while the kcat/Km of the mutant toward sucrose is decreased by 35.7% compared to that of SUS2); Glycyrrhiza uralensis [Zhang 2019]
- T22D (about 100% of wild-type activity); Micractinium conductrix [Chen 2023]
- T22E (about 110% of wild-type activity); Micractinium conductrix [Chen 2023]
- T640V (the mutant exhibits a strongly decreased Km value for UDP compared to the wild type enzyme); Acidithiobacillus caldus [Diricks 2017]

Subunits:
- SUS1 has a unique 28 residue coiled-coil domain that does not appear to play a role in oligomerization; Zea mays [Duncan 2007]
- SUS2 exists predominantly as a heterooligomer with SUS1; Zea mays [Duncan 2006]
- SUS2 predominantly exists as a hetero-oligomer with SUS1; Zea mays [Duncan 2006]
- comparison of structure and active site of starch, glycogen, sucrose synthases; Solanum lycopersicum [MacGregor 2002]
- structure-function relationship analysis, overview; Denitrovibrio acetiphilus, Melioribacter roseus, Nitrosomonas europaea, Acidithiobacillus caldus [Diricks 2015]
- the enzyme forms the catalytic unit of the cellulose synthesis machinery as detergent-soluble granular particles enriched with a 78 kDa polypeptide of sucrose synthase, identification by mass spectrometry and immunoblotting. The catalytic units bind to plasma membrane-associated rosette structures and retain the cellulose synthesis activity in the presence of UDP-glucose or sucrose plus UDP when supplemented with magnesium, incorporation of the catalytic unit into the rosette structure, overview; Vigna angularis [Fujii 2010]
- x * 88000, SDS-PAGE; Nicotiana tabacum [Persia 2008]
- x * 89000, about, sequence calculation; Cucumis sativus [Wang 2014]
- x * 90000, SDS-PAGE; Gossypium hirsutum, Glycyrrhiza uralensis [Brill 2011, Zhang 2019]
- x * 92200, calculated; Hordeum vulgare [Barrero-Sicilia 2011]
- x * 92300, calculated; Hordeum vulgare [Barrero-Sicilia 2011]
- x * 98700, calculated; Hordeum vulgare [Barrero-Sicilia 2011]
- homodimer (2 * 63000, SDS-PAGE); Triticum aestivum [Verma 2018]
- homotetramer; Acidithiobacillus caldus [Trobo-Maseda 2020]
- homotetramer (4 * 80000, SDS-PAGE); Acidithiobacillus caldus [Schmoelzer 2017]
- homotetramer (4 * 93000, SDS-PAGE); Ricinus communis [Fedosejevs 2018]
- homotetramer (4 * 95000, recombinant His-tagged enzyme, SDS-PAGE, each monomer contains four domains, i.e. SSN-1, SSN-2, GT-B(A), and GT-B(D), structure overview and comparisons); Nitrosomonas europaea [Wu 2015]
- homotetramer (4 * 95000, recombinant enzyme, SDS-PAGE); Thermosynechococcus vestitus [Figueroa 2013]
- oligomer (SUS-SH1 forms only homooligomers); Zea mays [Duncan 2006]
- oligomer (x * 35000 + x * 70000, SDS-PAGE); Ipomoea nil [Hisajima 1981]
- oligomer (x * 87000, SDS-PAGE); Zea mays [Echt 1985]
- tetramer; Zea mays, Citrus x paradisi, Solanum lycopersicum, Arabidopsis thaliana, Vicia faba, Glycine max, Gossypium hirsutum, Eucalyptus grandis, Citrus unshiu, Pisum sativum, Oryza sativa, Coffea arabica, Solanum tuberosum, Daucus carota [Abid 2009]
- tetramer (2 * 84000 + 2 * 86000, SuSyI, SDS-PAGE); Beta vulgaris [Klotz 2003]
- tetramer (4 * 100000, SDS-PAGE); Oryza sativa [Nomura 1973]
- tetramer (4 * 110000, SDS-PAGE); Musa acuminata [Yang 1980]
- tetramer (4 * 86000, SuSyII, SDS-PAGE); Beta vulgaris [Klotz 2003]
- tetramer (4 * 87000, SDS-PAGE); Prunus persica [Moriguchi 1988]
- tetramer (4 * 88000, SDS-PAGE, depending on the ionic species and ionic strength of the solution, the enzyme can aquire catalytically active, tetrameric, octameric and other higher aggregated forms of which the tetramer is the predominant form); Zea mays [Su 1978]
- tetramer (4 * 90000, SDS-PAGE); Glycine max [Morell 1985, Thummler 1987]
- tetramer (4 * 90300, SDS-PAGE); Solanum tuberosum [Römer 2004]
- tetramer (4 * 92000, SDS-PAGE); Oryza sativa [Elling 1993]
- tetramer (4 * 92600, SDS-PAGE); Vicia faba [Ross 1992]
- tetramer (4 * 94000, SDS-PAGE); Vigna radiata var. radiata [Delmer 1972]
- tetramer (4 * 94000, SuSyA, SuSyB or SuSyC, SDS-PAGE); Saccharum officinarum [Schafer 2005]
- tetramer (4 x 83000, SDS-PAGE, SS I and SS II); Pyrus pyrifolia [Tanase 2000]
- tetramer (4 x 92000, SDS-PAGE, form SS-II, N-terminal sequence); Anabaena sp. [Porchia 1999]
- tetramer (4 x 94000, SDS-PAGE, all 4 isozymes); Oryza sativa [Yen 1994]
- tetramer (4 x 95000, SDS-PAGE, recombinant enzyme); Vigna radiata [Nakai 1997]
- tetramer 4 x 80000, SDS-PAGE; Daucus carota [Sebkova 1995]

References:
[Moriguchi 1988] Moriguchi, T.; Yamaki, S. Purification and characterization of sucrose synthase from peach (Prunus persica) fruit (1988), Plant Cell Physiol., 29, 1361-1366.
[Anand 1986] Anand, S.; Singh, R. Sucrose synthase from immature wheat grains (1986), J. Plant Sci. Res., 2, 1-10.
[Hisajima 1981] Hisajima, S.; Ito, T. Purification and properties of sucrose synthetase from morning glory callus cells (1981), Biol. Plant., 23, 356-364.
[Yang 1980] Yang, C.L.; Su, J.C. Quarternary structure of sucrose synthetase from banana fruits (1980), J. Chin. Biochem. Soc., 9, 100-101.
[Sung 1977] Sung, H.Y.; Su, J.C. Sucrose synthetase. II. Sucrose synthetase isozymes of pea seedlings - purification and general properties (1977), J. Chin. Biochem. Soc., 6, 22-37.
[Yang 1977] Yang, C.L.; Su, J.C. Kinetic mechanism of sucrose synthetase from the shoot of bamboo Leleba oldhami (1977), Proc. Natl. Sci. Counc. Part 2 (Taiwan), 10, 271-284.
[Elling 1993] Elling, L.; Kula, M.R. Purification of sucrose synthase from rice and its protein-chemical characterization (1993), J. Biotechnol., 29, 277-286.
[Nomura 1973] Nomura, T.; Akazawa, T. Enzymic mechanism of starch stynthesis in ripening rice grains. VII. Purification and enzymic properties of sucrose synthetase (1973), Arch. Biochem. Biophys., 156, 644-652.
[Delmer 1972] Delmer, D.P. The purification and properties of sucrose synthetase from etiolated Phaseolus aureus seedlings (1972), J. Biol. Chem., 247, 3822-3828.
[Murata 1972] Murata, T. Sucrose synthetase of rice grains and potato tubers (1972), Agric. Biol. Chem., 36, 1815-1818.
[Su 1978] Su, J.C.; Preiss, J. Purification and properties of sucrose synthase from maize (1978), Plant Physiol., 61, 389-393.
[Morell 1985] Morell, M.; Copeland, L. Sucrose synthase of soybean nodules (1985), Plant Physiol., 78, 149-154.
[Echt 1985] Echt, C.S.; Chourey, P.S. A comparison of two sucrose synthetase isozymes from normal and shrunken-1 maize (1985), Plant Physiol., 79, 530-536.
[Thummler 1987] Thummler, F.; Verma, D.P.S. Nodulin-100 of soybean is the subunit of sucrose synthase regulated by the availability of free heme in nodules (1987), J. Biol. Chem., 262, 14730-14736.
[Ross 1992] Ross, H.A.; Davies, H.V. Purification and characterization of sucrose synthase from the cotyledons of Vicia faba L. (1992), Plant Physiol., 100, 1008-1013.
[Hawker 1976] Hawker, J.S.; Walker, R.R.; Ruffner, H.P. Invertase and sucrose synthase in flowers (1976), Phytochemistry, 15, 1441-1443.
[Wolosiuk 1974] Wolosiuk, R.W.; Pontis, H.G. Studies on sucrose synthetase. Kinetic mechanism (1974), Arch. Biochem. Biophys., 165, 140-145.
[Porchia 1999] Porchia, A.C.; Curatti, L.; Salerno, G.L. Sucrose metabolism in cyanobacteria: sucrose synthase from Anabaena sp. strain PCC 7119 is remarkably different from the plant enzymes with respect to substrate affinity and amino-terminal sequence (1999), Planta, 210, 34-40.
[Tanase 2000] Tanase, K.; Yamaki, S. Purification and characterization of two sucrose synthase isoforms from Japanese pear fruit (2000), Plant Cell Physiol., 41, 408-414.
[Dejardin 1997] Dejardin, A.; Rochat, C.; Maugenest, S.; Boutin, J.P. Purification, characterization, and physiological role of sucrose synthase in the pea seed coat (Pisum sativum) (1997), Planta, 201, 128-137.
[MacGregor 2002] MacGregor, E.A. Possible structure and active site residues of starch, glycogen, and sucrose synthases (2002), J. Protein Chem., 21, 297-306.
[Nakai 1997] Nakai, T.; Tonouchi, N.; Tsuchida, T.; Mori, H.; Sakai, F.; Hayashi, T. Expression and characterization of sucrose synthase from mung bean seedlings in Escherichia coli (1997), Biosci. Biotechnol. Biochem., 61, 1500-1503.
[Sebkova 1995] Sebkova, V.; Unger, C.; Hardegger, M.; Sturm, A. Biochemical, physiological, and molecular characterization of sucrose synthase from Daucus carota (1995), Plant Physiol., 108, 75-83.
[Zhang 1999] Zhang, X.Q.; Lund, A.A.; Sarath, G.; Cerny, R.L.; Roberts, D.M.; Chollet, R. Soybean nodule sucrose synthase (nodulin-100): further analysis of its phosphorylation using recombinant and authentic root-nodule enzymes (1999), Arch. Biochem. Biophys., 371, 70-82.
[Yen 1994] Yen, S.F.; Su, J.C.; Sung, H.Y. Purification and characterization of rice sucrose synthase isozymes (1994), Biochem. Mol. Biol. Int., 34, 613-620.
[Römer 2004] Römer, U.; Schrader, H.; Gunther, N.; Nettelstroth, N.; Frommer, W.B.; Elling, L. Expression, purification and characterization of recombinant sucrose synthase 1 from Solanum tuberosum L. for carbohydrate engineering (2004), J. Biotechnol., 107, 135-149.
[Schafer 2005] Schafer, W.E.; Rohwer, J.M.; Botha, F.C. Partial purification and characterisation of sucrose synthase in sugarcane (2005), J. Plant Physiol., 162, 11-20.
[Baroja-Fernandez 2003] Baroja-Fernandez, E.; Munoz, F.J.; Saikusa, T.; Rodriguez-Lopez, M.; Akazawa, T.; Pozueta-Romero, J. Sucrose synthase catalyzes the de novo production of ADPglucose linked to starch biosynthesis in heterotrophic tissues of plants (2003), Plant Cell Physiol., 44, 500-509.
[Bologa 2003] Bologa, K.L.; Fernie, A.R.; Leisse, A.; Loureiro, M.E.; Geigenberger, P. A bypass of sucrose synthase leads to low internal oxygen and impaired metabolic performance in growing potato tubers (2003), Plant Physiol., 132, 2058-2072.
[Konishi 2004] Konishi, T.; Ohmiya, Y.; Hayashi, T. Evidence that sucrose loaded into the phloem of a poplar leaf is used directly by sucrose synthase associated with various beta-glucan synthases in the stem (2004), Plant Physiol., 134, 1146-1152.
[Klotz 2003] Klotz, K.L.; Finger, F.L.; Shelver, W.L. Characterization of two sucrose synthase isoforms in sugar beet root (2003), Plant Physiol. Biochem., 41, 107-115.
[Hardin 2004] Hardin, S.C.; Huber, S.C. Proteasome activity and the post-translational control of sucrose synthase stability in maize leaves (2004), Plant Physiol. Biochem., 42, 197-208.
[Geromel 2006] Geromel, C.; Ferreira, L.P.; Guerreiro, S.M.; Cavalari, A.A.; Pot, D.; Pereira, L.F.; Leroy, T.; Vieira, L.G.; Mazzafera, P.; Marraccini, P. Biochemical and genomic analysis of sucrose metabolism during coffee (Coffea arabica) fruit development (2006), J. Exp. Bot., 57, 3243-3258.
[Zhou 2006] Zhou, R.; Cheng, L.; Dandekar, A.M. Down-regulation of sorbitol dehydrogenase and up-regulation of sucrose synthase in shoot tips of the transgenic apple trees with decreased sorbitol synthesis (2006), J. Exp. Bot., 57, 3647-3657.
[Duncan 2006] Duncan, K.A.; Hardin, S.C.; Huber, S.C. The three maize sucrose synthase isoforms differ in distribution, localization, and phosphorylation (2006), Plant Cell Physiol., 47, 959-971.
[Anguenot 2006] Anguenot, R.; Nguyen-Quoc, B.; Yelle, S.; Michaud, D. Protein phosphorylation and membrane association of sucrose synthase in developing tomato fruit (2006), Plant Physiol. Biochem., 44, 294-300.
[Fallahi 2008] Fallahi, H.; Scofield, G.N.; Badger, M.R.; Chow, W.S.; Furbank, R.T.; Ruan, Y.L. Localization of sucrose synthase in developing seed and siliques of Arabidopsis thaliana reveals diverse roles for SUS during development (2008), J. Exp. Bot., 59, 3283-3295.
[Wienkoop 2008] Wienkoop, S.; Larrainzar, E.; Glinski, M.; Gonzalez, E.M.; Arrese-Igor, C.; Weckwerth, W. Absolute quantification of Medicago truncatula sucrose synthase isoforms and N-metabolism enzymes in symbiotic root nodules and the detection of novel nodule phosphoproteins by mass spectrometry (2008), J. Exp. Bot., 59, 3307-3315.
[Duncan 2007] Duncan, K.A.; Huber, S.C. Sucrose synthase oligomerization and F-actin association are regulated by sucrose concentration and phosphorylation (2007), Plant Cell Physiol., 48, 1612-1623.
[Qiu 2007] Qiu, Q.S.; Hardin, S.C.; Mace, J.; Brutnell, T.P.; Huber, S.C. Light and metabolic signals control the selective degradation of sucrose synthase in maize leaves during deetiolation (2007), Plant Physiol., 144, 468-478.
[Persia 2008] Persia, D.; Cai, G.; Del Casino, C.; Faleri, C.; Willemse, M.T.; Cresti, M. Sucrose synthase is associated with the cell wall of tobacco pollen tubes (2008), Plant Physiol., 147, 1603-1618.
[Siddique 2009] Siddique, S.; Endres, S.; Atkins, J.M.; Szakasits, D.; Wieczorek, K.; Hofmann, J.; Blaukopf, C.; Urwin, P.E.; Tenhaken, R.; Grundler, F.M.; Kreil, D.P.; Bohlmann, H. Myo-inositol oxygenase genes are involved in the development of syncytia induced by Heterodera schachtii in Arabidopsis roots (2009), New Phytol., 184, 457-472.
[Sauerzapfe 2008] Sauerzapfe, B.; Engels, L.; Elling, L. Broadening the biocatalytic properties of recombinant sucrose synthase 1 from potato (Solanum tuberosum L.) by expression in Escherichia coli and Saccharomyces cerevisiae (2008), Enzyme Microb. Technol., 43, 289-296.
[Ruan 2008] Ruan, Y.; Llewellyn, D.; Liu, Q.; Xu, S.; Wu, L.; Wang, L.; Furbank, R. Expression of sucrose synthase in the developing endosperm is essential for early seed development in cotton (2008), Funct. Plant Biol., 35, 382-393.
[Abid 2009] Abid, G.; Silue, S.; Muhovski, Y.; Jacquemin, J.M.; Toussaint, A.; Baudoin, J.P. Role of myo-inositol phosphate synthase and sucrose synthase genes in plant seed development (2009), Gene, 439, 1-10.
[Kaur 2009] Kaur, S.; Gupta, A.; Kaur, N.; Sandhu, J.; Gupta, S. Antioxidative enzymes and sucrose synthase contribute to cold stress tolerance in chickpea (2009), J. Agron. Crop Sci., 195, 393-397.
[Wen 2010] Wen, X.; Zhang, W.; Feng, Y.; Yu, X. Cloning and characterization of a sucrose synthase-encoding gene from muskmelon (2010), Mol. Biol. Rep., 37, 695-702.
[Baroja-Fernandez 2009] Baroja-Fernandez, E.; Munoz, F.J.; Montero, M.; Etxeberria, E.; Sesma, M.T.; Ovecka, M.; Bahaji, A.; Ezquer, I.; Li, J.; Prat, S.; Pozueta-Romero, J. Enhancing sucrose synthase activity in transgenic potato (Solanum tuberosum L.) tubers results in increased levels of starch, ADPglucose and UDPglucose and total yield (2009), Plant Cell Physiol., 50, 1651-1662.
[Fujii 2010] Fujii, S.; Hayashi, T.; Mizuno, K. Sucrose synthase is an integral component of the cellulose synthesis machinery (2010), Plant Cell Physiol., 51, 294-301.
[Shi 2008] Shi, K.; Fu, L.J.; Dong, D.K.; Zhou, Y.H.; Yu, J.Q. Decreased energy synthesis is partially compensated by a switch to sucrose synthase pathway of sucrose degradation in restricted root of tomato plants (2008), Plant Physiol. Biochem., 46, 1040-1044.
[Baier 2010] Baier, M.C.; Keck, M.; Goedde, V.; Niehaus, K.; Kuester, H.; Hohnjec, N. Knockdown of the symbiotic sucrose synthase MtSucS1 affects arbuscule maturation and maintenance in mycorrhizal roots of Medicago truncatula (2010), Plant Physiol., 152, 1000-1014.
[Hirose 2008] Hirose, T.; Scofield, G.; Terao, T. An expression analysis profile for the entire sucrose synthase gene family in rice (2008), Plant Sci., 174, 534-543.
[Coleman 2009] Coleman, H.D.; Yan, J.; Mansfield, S.D. Sucrose synthase affects carbon partitioning to increase cellulose production and altered cell wall ultrastructure (2009), Proc. Natl. Acad. Sci. USA, 106, 13118-13123.
[Brill 2011] Brill, E.; van Thournout, M.; White, R.G.; Llewellyn, D.; Campbell, P.M.; Engelen, S.; Ruan, Y.L.; Arioli, T.; Furbank, R.T. A novel isoform of sucrose synthase is targeted to the cell wall during secondary cell wall synthesis in cotton fiber (2011), Plant Physiol., 157, 40-54.
[Almagro 2012] Almagro, G.; Baroja-Fernandez, E.; Munoz, F.J.; Bahaji, A.; Etxeberria, E.; Li, J.; Montero, M.; Hidalgo, M.; Sesma, M.T.; Pozueta-Romero, J. No evidence for the occurrence of substrate inhibition of Arabidopsis thaliana sucrose synthase-1 (AtSUS1) by fructose and UDP-glucose (2012), Plant Signal. Behav., 7, 799-802.
[Goren 2011] Goren, S.; Huber, S.C.; Granot, D. Comparison of a novel tomato sucrose synthase, SlSUS4, with previously described SlSUS isoforms reveals distinct sequence features and differential expression patterns in association with stem maturation (2011), Planta, 233, 1011-1023.
[Barrero-Sicilia 2011] Barrero-Sicilia, C.; Hernando-Amado, S.; Gonzalez-Melendi, P.; Carbonero, P. Structure, expression profile and subcellular localisation of four different sucrose synthase genes from barley (2011), Planta, 234, 391-403.
[Diricks 2015] Diricks, M.; De Bruyn, F.; Van Daele, P.; Walmagh, M.; Desmet, T. Identification of sucrose synthase in nonphotosynthetic bacteria and characterization of the recombinant enzymes (2015), Appl. Microbiol. Biotechnol., 99, 8465-8474.
[Figueroa 2013] Figueroa, C.; Asencion Diez, M.; Kuhn, M.; McEwen, S.; Salerno, G.; Iglesias, A.; Ballicora, M. The unique nucleotide specificity of the sucrose synthase from Thermosynechococcus elongatus (2013), FEBS Lett., 587, 165-169.
[Nguyen 2016] Nguyen, Q.; Luan, S.; Wi, S.; Bae, H.; Lee, D.; Bae, H. Pronounced phenotypic changes in transgenic tobacco plants overexpressing sucrose synthase may reveal a novel sugar signaling pathway (2016), Front. Plant Sci., 6, 1216.
[Wu 2015] Wu, R.; Asencion Diez, M.D.; Figueroa, C.M.; Machtey, M.; Iglesias, A.A.; Ballicora, M.A.; Liu, D. The crystal structure of Nitrosomonas europaea sucrose synthase reveals critical conformational changes and insights into sucrose metabolism in prokaryotes (2015), J. Bacteriol., 197, 2734-2746.
[Cabello 2014] Cabello, S.; Lorenz, C.; Crespo, S.; Cabrera, J.; Ludwig, R.; Escobar, C.; Hofmann, J. Altered sucrose synthase and invertase expression affects the local and systemic sugar metabolism of nematode-infected Arabidopsis thaliana plants (2014), J. Exp. Bot., 65, 201-212.
[Santaniello 2014] Santaniello, A.; Loreti, E.; Gonzali, S.; Novi, G.; Perata, P. A reassessment of the role of sucrose synthase in the hypoxic sucrose-ethanol transition in Arabidopsis (2014), Plant Cell Environ., 37, 2294-2302.
[Wang 2014] Wang, H.; Sui, X.; Guo, J.; Wang, Z.; Cheng, J.; Ma, S.; Li, X.; Zhang, Z. Antisense suppression of cucumber (Cucumis sativus L.) sucrose synthase 3 (CsSUS3) reduces hypoxic stress tolerance (2014), Plant Cell Environ., 37, 795-810.
[Li 2013] Li, J.; Baroja-Fernandez, E.; Bahaji, A.; Munoz, F.J.; Ovecka, M.; Montero, M.; Sesma, M.T.; Alonso-Casajus, N.; Almagro, G.; Sanchez-Lopez, A.M.; Hidalgo, M.; Zamarbide, M.; Pozueta-Romero, J. Enhancing sucrose synthase activity results in increased levels of starch and ADP-glucose in maize (Zea mays L.) seed endosperms (2013), Plant Cell Physiol., 54, 282-294.
[Huang 2016] Huang, Y.C.; Hsiang, E.C.; Yang, C.C.; Wang, A.Y. New insight into the catalytic properties of rice sucrose synthase (2016), Plant Mol. Biol., 90, 127-135.
[Wei 2015] Wei, Z.; Qu, Z.; Zhang, L.; Zhao, S.; Bi, Z.; Ji, X.; Wang, X.; Wei, H. Overexpression of poplar xylem sucrose synthase in tobacco leads to a thickened cell wall and increased height (2015), PLoS ONE, 10, e0120669.
[Galibina 2015] Galibina, N.; Novitskaya, L.; Krasavina, M.; Moshchenskaya, Y. Activity of sucrose synthase in trunk tissues of Karelian birch during cambial growth (2015), Russ. J. Plant Physiol., 62, 381-389.
[Schmoelzer 2017] Schmoelzer, K.; Lemmerer, M.; Gutmann, A.; Nidetzky, B. Integrated process design for biocatalytic synthesis by a Leloir glycosyltransferase UDP-glucose production with sucrose synthase (2017), Biotechnol. Bioeng., 114, 924-928 .
[Gutmann 2017] Gutmann, A.; Lepak, A.; Diricks, M.; Desmet, T.; Nidetzky, B. Glycosyltransferase cascades for natural product glycosylation Use of plant instead of bacterial sucrose synthases improves the UDP-glucose recycling from sucrose and UDP (2017), Biotechnol. J., 12, 1600557 .
[Fedosejevs 2018] Fedosejevs, E.T.; Feil, R.; Lunn, J.E.; Plaxton, W.C. The signal metabolite trehalose-6-phosphate inhibits the sucrolytic activity of sucrose synthase from developing castor beans (2018), FEBS Lett., 592, 2525-2532 .
[Trobo-Maseda 2020] Trobo-Maseda, L.; H Orrego, A.; Guisan, J.M.; Rocha-Martin, J. Coimmobilization and colocalization of a glycosyltransferase and a sucrose synthase greatly improves the recycling of UDP-glucose Glycosylation of resveratrol 3-O-beta-D-glucoside (2020), Int. J. Biol. Macromol., 157, 510-521 .
[Fan 2019] Fan, C.; Wang, G.; Wang, Y.; Zhang, R.; Wang, Y.; Feng, S.; Luo, K.; Peng, L. Sucrose synthase enhances hull size and grain weight by regulating cell division and starch accumulation in transgenic rice (2019), Int. J. Mol. Sci., 20, 4971 .
[Zhang 2019] Zhang, L.; Gao, Y.; Liu, X.; Guo, F.; Ma, C.; Liang, J.; Feng, X.; Li, C. Mining of sucrose synthases from Glycyrrhiza uralensis and their application in the construction of an efficient UDP-recycling system (2019), J. Agric. Food Chem., 67, 11694-11702 .
[Verma 2018] Verma, E.; Sharma, B.; Singal, H.; Munjal, R. Purification of sucrose synthase from thermotolerant wheat grains and its characterization (2018), J. Environ. Biol., 39, 459-466 .
[Yao 2020] Yao, D.; Gonzales-Vigil, E.; Mansfield, S.D. Arabidopsis sucrose synthase localization indicates a primary role in sucrose translocation in phloem (2020), J. Exp. Bot., 71, 1858-1869 .
[Berahim 2019] Berahim, Z.; Dorairaj, D.; Saud, H.; Ismail, M. Regulation of sucrose synthase and its association with grain filling in spermine-treated rice plant under water deficit (2019), J. Plant Interact., 14, 464-473 .
[Fugate 2019] Fugate, K.K.; Eide, J.D.; Martins, D.N.; Grusak, M.A.; Deckard, E.L.; Finger, F.L. Colocalization of sucrose synthase expression and sucrose storage in the sugarbeet taproot indicates a potential role for sucrose catabolism in sucrose accumulation (2019), J. Plant Physiol., 240, 153016 .
[Chen 2017] Chen, C.; Yuan, Y.; Zhang, C.; Li, H.; Ma, F.; Li, M. Sucrose phloem unloading follows an apoplastic pathway with high sucrose synthase in Actinidia fruit (2017), Plant Sci., 255, 40-50 .
[Diricks 2017] Diricks, M.; Gutmann, A.; Debacker, S.; Dewitte, G.; Nidetzky, B.; Desmet, T. Sequence determinants of nucleotide binding in sucrose synthase improving the affinity of a bacterial sucrose synthase for UDP by introducing plant residues (2017), Protein Eng. Des. Sel., 30, 141-148 .
[Chen 2023] Chen, K.; Lin, L.; Ma, R.; Ding, J.; Pan, H.; Tao, Y.; Li, Y.; Jia, H. Identification of sucrose synthase from Micractinium conductrix to favor biocatalytic glycosylation (2023), Front. Microbiol., 14, 1220208.